Schematic view of the Vav family-regulated signaling pathways of DT40  B-cells
Mechanistic Analysis of the Amplification and Diversification Events  Induced by Vav Proteins in  B-lymphocytes. María J. Caloca, et al. J Biol Chem. 2008 Dec 26;283(52):36454-36464. PMC2606015, F9

A schematic view of the Vav family-regulated signaling pathways of DT40 B-cells. The main signal transduction molecules with positive roles in downstream signaling are indicated in black (the ones analyzed in this work) and blue (the ones not analyzed in our experiments). Putative negative regulators of B-cell signaling that could be operating in this pathway are shown in red. The main second messengers are indicated in green. Black thick arrows highlight the prevalence of a signaling pathway over the rest of the signaling connections presented in the figure. Gray arrows indicate pathways that have not been demonstrated yet in DT40 cells. See main text for further information.

Automatic matches of the figure's words to Homo sapiens gene names (unchecked): BCR, SRC, SYK, VAV3, BLNK, RAC1, RHOA, BTK, PLD1, RASGRP3, GRB2
